Template3MB1 Predicted Metabolism Pathway (PW176360)

Organism: Homo sapiens
Category: Metabolic

Summary:
Metabolites of Template3MB1 are predicted with biotransformer.

Proteins:
Cytochrome P450 3A4 (CYP3A4, P08684); Cytochrome P450 1A2 (CYP1A2, P05177)

Compounds and other labels in the diagram:
Liver; Midodrine; Sildenafil

References:
PMID 35536252